Phosphonate and phosphinate metabolism; rn01100 Metabolic pathways; rn01120 Microbial metabolism in diverse environments in Acinetobacter baumannii ATCC 19606 = CIP 70.34 = JCM 6841
Subsystem of Curated model of A. baumannii ATCC 19606 (BioModels MODEL2406250008), a genome-scale metabolic model of Acinetobacter baumannii ATCC 19606 = CIP 70.34 = JCM 6841. It holds 2 reactions and 2 genes.

1. (2-Aminoethyl)phosphonate:pyruvate aminotransferase, EC 2.6.1.37
   2-Aminoethylphosphonate + Pyruvate <=> Phosphonoacetaldehyde + L-Alanine  (cytoplasm)
   Genes: PROKKA_03715

2. 2-Phosphonoacetaldehyde phosphonohydrolase, EC 3.11.1.1
   Phosphonoacetaldehyde + H2O <=> Acetaldehyde + Orthophosphate  (cytoplasm)
   Genes: PROKKA_03716